Organism: Mus musculus (Mouse)

Member: 4-trimethylaminobutyraldehyde dehydrogenase, gene Aldh9a1, UniProt Q9JLJ2, EC 1.2.1.47, 1.2.1.3, 1.2.1.46, 1.2.1.19
  4-(trimethylamino)butanal + NAD(+) + H2O = 4-(trimethylamino)butanoate + NADH + 2 H(+) [RHEA:17985]
  an aldehyde + NAD(+) + H2O = a carboxylate + NADH + 2 H(+) [RHEA:16185]
  4-aminobutanal + NAD(+) + H2O = 4-aminobutanoate + NADH + 2 H(+) [RHEA:19105]
  formaldehyde + NAD(+) + H2O = formate + NADH + 2 H(+) [RHEA:16425]
  acetaldehyde + NAD(+) + H2O = acetate + NADH + 2 H(+) [RHEA:25294]
  imidazole-4-acetaldehyde + NAD(+) + H2O = imidazole-4-acetate + NADH + 2 H(+) [RHEA:31059]
  acrolein + NAD(+) + H2O = acrylate + NADH + 2 H(+) [RHEA:69084]
  (5-hydroxyindol-3-yl)acetaldehyde + NAD(+) + H2O = (5-hydroxyindol-3-yl)acetate + NADH + 2 H(+) [RHEA:31215]
  3,4-dihydroxyphenylacetaldehyde + NAD(+) + H2O = 3,4-dihydroxyphenylacetate + NADH + 2 H(+) [RHEA:69080]
  spermine monoaldehyde + NAD(+) + H2O = N-(2-carboxyethyl)spermidine + NADH + 2 H(+) [RHEA:69168]
  propanal + NAD(+) + H2O = propanoate + NADH + 2 H(+) [RHEA:67256]
  butanal + NAD(+) + H2O = butanoate + NADH + 2 H(+) [RHEA:69088]
  pentanal + NAD(+) + H2O = pentanoate + NADH + 2 H(+) [RHEA:69092]
  hexanal + NAD(+) + H2O = hexanoate + NADH + 2 H(+) [RHEA:67276]
  Location: Cytoplasm, cytosol. Cytoplasm
  Evidence for the pathway: by similarity
Member: Gamma-butyrobetaine dioxygenase, gene Bbox1, UniProt Q924Y0, EC 1.14.11.1
  4-(trimethylamino)butanoate + 2-oxoglutarate + O2 = carnitine + succinate + CO2 [RHEA:24028]
  Cofactors: Fe(2+), L-ascorbate
  Location: Cytoplasm
  Evidence for the pathway: by similarity
Member: Trimethyllysine dioxygenase, mitochondrial, gene Tmlhe, UniProt Q91ZE0, EC 1.14.11.8
  N(6),N(6),N(6)-trimethyl-L-lysine + 2-oxoglutarate + O2 = (3S)-3-hydroxy-N(6),N(6),N(6)-trimethyl-L-lysine + succinate + CO2 [RHEA:14181]
  Cofactors: Fe(2+), L-ascorbate
  Location: Mitochondrion matrix
  Function: Converts trimethyllysine (TML) into hydroxytrimethyllysine (HTML) in the carnitine biosynthesis pathway.
  Evidence for the pathway: by similarity

Pathway: carnitine biosynthesis (amine and polyamine biosynthesis) in Mus musculus (Mouse).
